3-hydroxy-2-methylpropanoyl-CoA(4-) (Homo sapiens): relations recorded in HumanCyc
Pathway Commons derived these pairs by rule from the database's reactions. Any PMIDs belong to those reactions, and may not test the pair.

3-hydroxy-2-methylpropanoyl-CoA(4-) is used to produce 3-hydroxyisobutyrate [PMID 8188708, 11580916]; coenzyme A(4-) [PMID 8188708, 11580916].